Regulon: ydaO-yuaA regulon
Species: Bacillus cereus ATCC 14579
Database: RegPrecise 3
Biological process: Cell wall metabolism; Osmotic stress response
Regulator family: RF00379
Regulog: ydaO-yuaA - Bacillales
Regulator type: RNA regulatory element
Size: 5 genes in 2 operons
Method: comparative genomics reconstruction; positions are relative to the first gene's start codon

Regulated operons:
Operon ydaO
  Element: TTTCTAAATCGCTGA... at -290 (score 102.4)
  ydaO (BC1807): Putative metabolite transporter, COG0531
Operon kdpA-kdpB-kdpC-kdpD
  Element: ACCTAAAATCGCTGA... at -442 (score 113.5)
  kdpA (BC0753): Potassium-transporting ATPase A chain (EC 3.6.3.12) (TC 3.A.3.7.1)
  kdpB (BC0754): Potassium-transporting ATPase B chain (EC 3.6.3.12) (TC 3.A.3.7.1)
  kdpC (BC0755): Potassium-transporting ATPase C chain (EC 3.6.3.12) (TC 3.A.3.7.1)
  kdpD (BC0756): Osmosensitive K+ channel histidine kinase KdpD (EC 2.7.3.-)
